6-deoxo-cathasterone:brassinosteroid C23alpha-hydroxylase
KEGG reaction R07431

## Equation
Cathasterone + Oxygen + Reduced acceptor <=> Teasterone + H2O + Acceptor

## Compounds
H2O (C00001, H2O)
Oxygen (C00007, O2)
Acceptor (C00028)
Reduced acceptor (C00030)
Cathasterone (C15790, C28H48O3)
Teasterone (C15791, C28H48O4)

## Substrate-product pairs
Cathasterone / Teasterone (RC02078)

## Pathways
Brassinosteroid biosynthesis (map00905)
Metabolic pathways (map01100)
Biosynthesis of secondary metabolites (map01110)

## Enzymes
(EC 1.14.-.-)

## Orthologs
3-epi-6-deoxocathasterone 23-monooxygenase (CYP90C1, ROT3, K12637): Arabidopsis ROT3
3-epi-6-deoxocathasterone 23-monooxygenase (CYP90D1, K12638): Arabidopsis CYP90D1

## Cross-references
RHEA: 69818

## References
Ohnishi T et al. C-23 hydroxylation by Arabidopsis CYP90C1 and CYP90D1 reveals a novel shortcut in brassinosteroid biosynthesis. Plant Cell 18:3275-88 (2006) PMID:17138693
